Variant: F8 mutation
KEGG variant 2157v1, Homo sapiens
Type: Loss of function
Gene: F8  coagulation factor VIII

Variations
- mutations; OmimVar: 300841

Networks
- Coagulation cascade (nt06514)

Diseases
- Hemophilia (H00219)

Drugs that target it
- Coagulation factor VIII (DG00170): D05401 D05409<JP> D08232 D08798<JP> D10227<JP> D10539<JP> D10758<JP> D10759<JP> D10760<JP> D10771<JP> D10818<JP> D10830 D10831<JP> D10842<JP> D12441<JP>
- Valoctocogene roxaparvovec: D12434<US>

References
- Berntorp E et al. Haemophilia. Nat Rev Dis Primers 7:45 (2021) PMID:34168126
